leptophos oxon
Homo sapiens, Comparative Toxicogenomics Database, MeSH C008265

Leptophos oxon results in decreased activity of protein:
- ACHE, BCHE (PMID 21673941)

Interactions in context:
- asoxime chloride inhibits the reaction [leptophos oxon results in decreased activity of ACHE protein] (PMID 21673941)
- N,N'-monomethylenebis(pyridiniumaldoxime) inhibits the reaction [leptophos oxon results in decreased activity of ACHE protein] (PMID 21673941)
- Obidoxime Chloride inhibits the reaction [leptophos oxon results in decreased activity of ACHE protein] (PMID 21673941)
- pralidoxime inhibits the reaction [leptophos oxon results in decreased activity of ACHE protein] (PMID 21673941)
- Trimedoxime inhibits the reaction [leptophos oxon results in decreased activity of ACHE protein] (PMID 21673941)
